Organism: Methylorubrum extorquens (strain DSM 6343 / CIP 106787 / DM4) (Methylobacterium extorquens)

Member: Dichloromethane dehalogenase, gene dcmA (METDI2656), UniProt P21161, EC 4.5.1.3
  dichloromethane + H2O = formaldehyde + 2 chloride + 2 H(+) [RHEA:15397]
  Location: Cytoplasm

Pathway: dichloromethane degradation (xenobiotic degradation) in Methylorubrum extorquens (strain DSM 6343 / CIP 106787 / DM4) (Methylobacterium extorquens).
